ZNRF2 (Homo sapiens): relations recorded in Comparative Toxicogenomics Database
Pathway Commons computed the links between genes from records about chemicals. Many just mean that two genes share a chemical or a treatment in the cited papers.

ZNRF2 is affected by CGP 52608 [PMID 28238834]; FR900359 [PMID 37730182]; Resveratrol [PMID 26667767]; Vincristine [PMID 23649840]; aflatoxin B1 [PMID 27153756]; all-trans-retinoic acid [PMID 33167477]; benzo[a]pyrene [PMID 27901495]; bisphenol F [PMID 31601247]; bortezomib [PMID 20977926]; butanal [PMID 26079696]; caffeine [PMID 35688186]; fulvestrant [PMID 31601247]; lipopolysaccharide [PMID 26667767]; ozone [PMID 35430440]; valproic acid [PMID 23179753, 29154799].
ZNRF2 is in a complex with RORA.